MNXR153806: 14-methyl-trans-pentadec-2-enoyl-ACP NAD oxidoreductase A-specific

Reaction: 14-methyl-pentadecanoyl-ACP (MNXM1091621) + NADP(+) (MNXM5) = 14-methyl-trans-pentadec-2-enoyl-ACP (MNXM1091623) + NADPH (MNXM738702)
Not balanced or not checked.

The same reaction in each source database:
- BiGG 14MTP2EA (14-methyl-trans-pentadec-2-enoyl-ACP NAD oxidoreductase A-specific): Nicotinamide adenine dinucleotide phosphate + 14-methyl-pentadecanoyl-ACP = H+ + Nicotinamide adenine dinucleotide phosphate - reduced + 14-methyl-trans-pentadec-2-enoyl-ACP
